Homoserine biosynthesis

Organism: Oryza sativa
Source: Plant Reactome R-OSA-1119295; GO: L-homoserine biosynthetic process (GO:0009090)

Parent pathway: Amino acid biosynthesis

homoserine biosynthesis: Three-step pathway converts L-aspartate into homoserine. Enzymes that catalyze the first step in this pathway can be bifunctional, and can also catalyze the final step in the pathway.
Developed by Gramene.org
Data source: RiceCyc

Steps in order:

(1) aspartate kinase
L-aspartate is converted to L-aspartyl-4-phosphate by enzymatic activity of aspartate kinase.
Equation: L-Asp + ATP -> L-aspartyl-4-phosphate + ADP
Compartment: cytosol
Catalyst: aspartate kinase, aspartate kinase activity (EC 2.7.2.4)
Where:
  L-Asp = L-aspartate(1-)
  L-aspartyl-4-phosphate = 4-phospho-L-aspartic acid
  aspartate kinase = any of aspartokinase (LOC_OS03G63330.1), bifunctional aspartokinase/homoserine dehydrogenase (LOC_OS08G25390.1) (Os08g0342400), aspartokinase 3 (LOC_OS01G70300.1) (Os01g0927900), aspartokinase (LOC_OS07G20544.1) (Os07g0300900), bifunctional aspartokinase/homoserine dehydrogenase (LOC_OS09G12290.1) (Os09g0294000)
Next: step 2
Leads on, in another pathway, to: aspartate-semialdehyde dehydrogenase plastidic (in Lysine biosynthesis VI)

(2) aspartate-semialdehyde dehydrogenase
L-aspartyl-4-phosphate is converted to L-aspartate-semialdehyde by enzymatic activity of aspartate-semialdehyde dehydrogenase.
Equation: L-aspartyl-4-phosphate + NADPH + H+ -> L-aspartate-semialdehyde + NADP+ + Pi
Compartment: cytosol
Catalyst: aspartate-semialdehyde dehydrogenase, aspartate-semialdehyde dehydrogenase (NADP+) activity (EC 1.2.1.11)
Where:
  L-aspartate-semialdehyde = L-aspartic 4-semialdehyde
  aspartate-semialdehyde dehydrogenase = any of semialdehyde dehydrogenase (LOC_OS03G42110.1) (Os03g0617900), semialdehyde dehydrogenase (LOC_OS03G55280.1) (Os03g0760700), semialdehyde dehydrogenase (LOC_OS10G35170.1)
Next: step 3
Leads on, in another pathway, to: dihydrodipicolinate synthase (in Lysine biosynthesis I)

(3) homoserine dehydrogenase
L-aspartate-semialdehyde is converted to homoserine by enzymatic activity of homoserine dehydrogenase.
Equation: L-aspartate-semialdehyde + H+ + NAD(P)H -> homoserine + NAD(P)+
Compartment: cytosol
Catalyst: homoserine dehydrogenase, homoserine dehydrogenase activity (EC 1.1.1.3)
Where:
  NAD(P)H = any of NADH, NADPH
  homoserine = L-homoserine
  NAD(P)+ = any of NAD+, NADP+
  homoserine dehydrogenase = any of bifunctional aspartokinase/homoserine dehydrogenase (LOC_OS12G03190.1) (Os12g0125400), bifunctional aspartokinase/homoserine dehydrogenase (LOC_OS08G25390.1) (Os08g0342400), bifunctional aspartokinase/homoserine dehydrogenase (LOC_OS11G03470.1) (Os11g0128800), bifunctional aspartokinase/homoserine dehydrogenase (LOC_OS09G12290.1) (Os09g0294000)
Leads on, in another pathway, to: homoserine kinase (in Methionine biosynthesis II)

Participating genes (10): LOC_Os03g63330, LOC_Os10g35170, Os01g0927900, Os03g0617900, Os03g0760700, Os07g0300900, Os08g0342400, Os09g0294000, Os11g0128800, Os12g0125400